Colicin V production protein (colicin V production protein , cvpA, UniProt P08550)

Organism: Escherichia coli K-12

Function
Required for colicin V production from plasmid IncFI ColV3-K30.

Reactions it takes part in
colicin V production protein  => Colicin V production protein